Organism: Mus musculus
Source: PhosphoSitePlus regulatory sites

Modified sites with a known effect (11):
- T177 phosphorylation: NHTHRIRtNPAIVKT | process: transcription, altered | PMID 17609368
- K183 sumoylation: RTNPAIVkTENSWSN | process: transcription, inhibited | PMID 19625249
- S194 phosphorylation: SWSNKAKsICQQQKP | function: intracellular localization | process: transcription, induced | PMID 20351112
- S241 phosphorylation: KCASKKKsHTQPQSQ | function: protein stabilization; intracellular localization | process: transcription, induced | PMID 20351112; 23201126
- T256 phosphorylation: HAQAKPTtLSLPLTP | function: intracellular localization | process: transcription, induced | PMID 20351112
- S284 phosphorylation: KTIERTLsVELSGTA | function: protein stabilization | PMID 23201126
- S538 phosphorylation: SLFDVSPsCSSFNSP | process: transcription, altered | PMID 17609368
- S568 phosphorylation: PQRMRSRsRSFSRHR | function: protein stabilization; molecular association, regulation; activity, inhibited | process: transcription, inhibited; signaling pathway regulation | protein binding: HNF4 alpha (disrupted) | note: Gluconeogenic pathway; Regulation of gluconeogenesis | PMID 21646374; 23201126
- S570 phosphorylation: RMRSRSRsFSRHRSC | function: molecular association, regulation | process: transcription, inhibited; signaling pathway regulation | other binding: DNA (disrupted) | note: regulates decrease glucose production and regulates beta oxidation of fatty acids through Akt/PGC-1 alpha pathway | PMID 17554339
- S572 phosphorylation: RSRSRSFsRHRSCSR | function: molecular association, regulation; activity, inhibited | process: transcription, inhibited; signaling pathway regulation | protein binding: HNF4 alpha (disrupted) | note: Gluconeogenic pathway; Regulation of gluconeogenesis | PMID 21646374
- S615 phosphorylation: RHRTHRNsPLYVRSR | function: protein stabilization | PMID 23201126

Protein: Ppargc1a (peroxisome proliferative activated receptor, gamma, coactivator 1 alpha)
Protein type: Nuclear receptor co-regulator; Transcription, coactivator/corepressor
UniProt: O70343
